Enolase (gene ENO, UniProt Q27727, HMDBP13318); also called 2-phospho-D-glycerate hydro-lyase, 2-phosphoglycerate dehydratase

Organism: Plasmodium falciparum
EC: 4.2.1.11
Domains: Enolase_C (PF00113), Enolase_N (PF03952)

Pathways
glycolysis

Gene Ontology
Biological process: glycolysis; entry into host; biological process involved in symbiotic interaction
Cellular component: cytosol; phosphopyruvate hydratase complex; pellicle
Molecular function: protein homodimerization activity; phosphopyruvate hydratase activity; magnesium ion binding